Tryptamine <=> Harmaline
KEGG reaction R08484

[Equation]
Tryptamine <=> Harmaline

[Compounds]
- Tryptamine (C00398, C10H12N2)
- Harmaline (C06536, C13H14N2O)

[Substrate-product pairs]
- Tryptamine / Harmaline (RC02173)

[Pathways]
- Indole alkaloid biosynthesis (map00901)

[Comment]
- multi-step reaction
- incomplete reaction
